SNARE complex machinery in exocytosis
Homo sapiens pathway, WikiPathways WP5621

This is a mechanistic pathway for SNARE (Soluble N-ethylmaleimide-sensitive factor Attachment protein Receptor) complex and its interactors  in exocytosis.

Steps of the pathway (the order is not curated; it follows the arrows of the diagram):
1. GDI1 [Pre-synapse] inhibits GTP:RAB3A complex (PMID 8349690)
2. GTP:RAB3A complex binds RPH3A (PMID 8384302)
3. GTP:RAB3A complex binds RIMS1 (PMID 31679900)
4. RPH3A binds Ca²⁺ (PMID 10559882)
5. Ca²⁺ binds SYT1 [synaptic vesicle] (Essential for fast exocytosis; PMID 11242035)
6. Synaptic vesicle is covalently bonded to GTP:RAB3A complex (inhibited by GDI1 [Pre-synapse]; PMID 8349690)
7. SYP [Pre-synapse] binds VAMP2 [synaptic vesicle] (anchor the VAMP2 close to the target membrane; PMID 26333660)
8. VAMP2 [synaptic vesicle] binds SNAP25 [Pre-synapse]
9. VAMP2 [synaptic vesicle] binds STX1B [Pre-synapse] (bound by CPLX1 [Pre-synapse]; inhibited by STXBP5 [Pre-synapse] (itself inhibited by NSF:NAPA complex), STXBP6 [Pre-synapse]; stimulated by MUNC13-1 (UNC13A) [Pre-synapse]; PMID 11832227, 12782620, 31679900, 12145319)
10. STXBP1 [Pre-synapse] -> MUNC18-1 (STXBP1) [Pre-synapse] (transcription/translation)
11. UNC13A [Pre-synapse] -> MUNC13-1 (UNC13A) [Pre-synapse] (transcription/translation)
12. MUNC13-1 (UNC13A) [Pre-synapse] binds RIMS1 [Pre-synapse] (PMID 21241895, 11343654)
13. RIMS1 [Pre-synapse] binds CACNA1B:CACNA1A complex (tether calcium channels to active zone; PMID 21241895)
14. RAB3A [Pre-synapse] binds RIMS1 [Pre-synapse] (PMID 21241895)

Gene products (18): NSF, GDI1, STXBP1, UNC13A, SNAP25, RIMS1, RAB3A, CACNA1B, SYT1, SYP, STXBP5, STX1B, CPLX1, STXBP6, VAMP2, RPH3A, NAPA, CACNA1A

Small molecules: GTP (CHEBI:37565), Ca²⁺ (CHEBI:29108)

Diagram labels: Ca+ influx; Pre-synapse; N- and P/Q-type Ca2+ channels
Notes on components:
- RAB3A: Most abundant isoform
- VAMP2: VAMP1 is dominant in spinal cord, VAMP2 is more expressed in brain neurons.
Literature for components:
- STXBP6: PMID 12145319
References:
- Ullrich O et al. (1993) Rab GDP dissociation inhibitor as a general regulator for the membrane association of rab proteins. J Biol Chem. PMID 8349690
- Betz A et al. (2001) Functional interaction of the active zone proteins Munc13-1 and RIM1 in synaptic vesicle priming. Neuron. PMID 11343654
- Scales SJ et al. (2002) Amisyn, a novel syntaxin-binding protein that may regulate SNARE complex assembly. J Biol Chem. PMID 12145319
- Kaeser PS et al. (2011) RIM proteins tether Ca2+ channels to presynaptic active zones via a direct PDZ-domain interaction. Cell. PMID 21241895
- Adams DJ et al. (2015) Architecture of the Synaptophysin/Synaptobrevin Complex: Structural Evidence for an Entropic Clustering Function at the Synapse. Sci Rep. PMID 26333660
- Shirataki H et al. (1993) Rabphilin-3A, a putative target protein for smg p25A/rab3A p25 small GTP-binding protein related to synaptotagmin. Mol Cell Biol. PMID 8384302
- Tijerina X et al. (2025) CpoS-Inc interactions facilitate host cell modulation during Chlamydia trachomatis infection. Infect Immun. PMID 41251378.
- Persoon CM et al. (2019) The RAB3-RIM Pathway Is Essential for the Release of Neuromodulators. Neuron. PMID 31679900
- Hatsuzawa K et al. (2003) The R-SNARE motif of tomosyn forms SNARE core complexes with syntaxin 1 and SNAP-25 and down-regulates exocytosis. J Biol Chem. PMID 12782620
- Fernández-Chacón R et al. (2001) Synaptotagmin I functions as a calcium regulator of release probability. Nature. PMID 11242035
- Dulubova I et al. (1999) A conformational switch in syntaxin during exocytosis: role of munc18. EMBO J. PMID 10449403
- Lee S et al. (2020) Munc18-1 induces conformational changes of syntaxin-1 in multiple intermediates for SNARE assembly. Sci Rep. PMID 32669573
- Ubach J et al. (1999) Structure of the Janus-faced C2B domain of rabphilin. Nat Cell Biol. PMID 10559882
- Chen X et al. (2002) Three-dimensional structure of the complexin/SNARE complex. Neuron. PMID 11832227